A KEGG ortholog group

## Functional classification
* KEGG Orthology (KO) > Not Included in Pathway or Brite > Poorly characterized > Function unknown

The ortholog described above: uncharacterized protein
KEGG ortholog K07121

## Genes in model organisms
* Escherichia coli K-12 MG1655: lpoA
* Pseudomonas aeruginosa PAO1: PA4423

## Cross-references
* COG: COG3107
